One lipid class (a kind of Dicarboxylic acids and derivatives), from SwissLipids.
SMILES: [O-]C(=O)[*]C([O-])=O

The entry described above is Dicarboxylates.